Members of one enzyme class:

- dimethylallyltranstransferase. isopentenyl diphosphate + dimethylallyl diphosphate = (2E)-geranyl diphosphate + diphosphate
- thiamine pyridinylase. pyridine + thiamine = heteropyrithiamine + 5-(2-hydroxyethyl)-4-methylthiazole
- thiamine phosphate synthase. (1) 2-[(2R,5Z)-2-carboxy-4-methylthiazol-5(2H)-ylidene]ethyl phosphate + 4-amino-2-methyl-5-(diphosphooxymethyl)pyrimidine + 2 H(+) = thiamine phosphate + CO2 + diphosphate. (2) 2-(2-carboxy-4-methylthiazol-5-yl)ethyl phosphate + 4-amino-2-methyl-5-(diphosphooxymethyl)pyrimidine + 2 H(+) = thiamine phosphate + CO2 + diphosphate. (3) 4-methyl-5-(2-phosphooxyethyl)-thiazole + 4-amino-2-methyl-5-(diphosphooxymethyl)pyrimidine + H(+) = thiamine phosphate + diphosphate
- Transferred entry: 4.4.1.42 (S-adenosyl-L-methionine lyase)
- galactose-6-sulfurylase. Eliminates sulfate from the D-galactose 6-sulfate residues of porphyran, producing 3,6-anhydrogalactose residues
- methionine adenosyltransferase. L-methionine + ATP + H2O = S-adenosyl-L-methionine + phosphate + diphosphate
- UDP-N-acetylglucosamine 1-carboxyvinyltransferase. phosphoenolpyruvate + UDP-N-acetyl-alpha-D-glucosamine = UDP-N-acetyl-3-O-(1-carboxyvinyl)-alpha-D-glucosamine + phosphate
- Transferred entry: 2.5.1.75 (tRNA dimethylallyltransferase)
- riboflavin synthase. 2 6,7-dimethyl-8-(1-D-ribityl)lumazine + H(+) = 5-amino-6-(D-ribitylamino)uracil + riboflavin
- (2E,6E)-farnesyl diphosphate synthase. isopentenyl diphosphate + (2E)-geranyl diphosphate = (2E,6E)-farnesyl diphosphate + diphosphate
- Transferred entry: 2.5.1.84 (all-trans-nonaprenyl-diphosphate synthase [geranyl-diphosphate specific]) and 2.5.1.85 (all-trans-nonaprenyl-diphosphate synthase [geranylgeranyl-diphosphate specific])
- Transferred entry: 2.5.1.18 (glutathione transferase)
- Transferred entry: 2.5.1.18 (glutathione transferase)
- Transferred entry: 2.5.1.18 (glutathione transferase)
- dihydropteroate synthase. (7,8-dihydropterin-6-yl)methyl diphosphate + 4-aminobenzoate = 7,8-dihydropteroate + diphosphate
- spermidine synthase. S-adenosyl 3-(methylsulfanyl)propylamine + putrescine = S-methyl-5'-thioadenosine + spermidine + H(+)
- corrinoid adenosyltransferase. (1) 2 cob(II)alamin + reduced [electron-transfer flavoprotein] + 2 ATP = 2 adenosylcob(III)alamin + 2 triphosphate + oxidized [electron-transfer flavoprotein] + 3 H(+). (2) 2 cob(II)yrinate a,c diamide + reduced [electron-transfer flavoprotein] + 2 ATP = 2 adenosylcob(III)yrinate a,c-diamide + 2 triphosphate + oxidized [electron-transfer flavoprotein] + 3 H(+)
- glutathione transferase. RX + glutathione = an S-substituted glutathione + a halide anion + H(+)
- 3-phosphoshikimate 1-carboxyvinyltransferase. 3-phosphoshikimate + phosphoenolpyruvate = 5-O-(1-carboxyvinyl)-3-phosphoshikimate + phosphate
- rubber cis-polyprenylcistransferase. (cis-prenyl)(n)-diphosphate + isopentenyl diphosphate = (cis-prenyl)(n+1)-diphosphate + diphosphate
- squalene synthase. (1) 2 (2E,6E)-farnesyl diphosphate + NADPH + H(+) = squalene + 2 diphosphate + NADP(+). (2) 2 (2E,6E)-farnesyl diphosphate + NADH + H(+) = squalene + 2 diphosphate + NAD(+)
- spermine synthase. S-adenosyl 3-(methylsulfanyl)propylamine + spermidine = spermine + S-methyl-5'-thioadenosine + H(+)
- sym-norspermidine synthase. S-adenosyl 3-(methylsulfanyl)propylamine + propane-1,3-diamine = norspermidine + S-methyl-5'-thioadenosine + H(+)
- discadenine synthase. N(6)-dimethylallyladenine + S-adenosyl-L-methionine = discadenine + S-methyl-5'-thioadenosine + H(+)
- tRNA-uridine aminocarboxypropyltransferase. a uridine in tRNA + S-adenosyl-L-methionine = a 3-[(3S)-3-amino-3-carboxypropyl]uridine in tRNA + S-methyl-5'-thioadenosine + H(+)
- alkylglycerone-phosphate synthase. a long chain fatty alcohol + a 1-acylglycerone 3-phosphate = a 1-O-alkylglycerone 3-phosphate + a long-chain fatty acid + H(+)
- adenylate dimethylallyltransferase (AMP-dependent). dimethylallyl diphosphate + AMP = N(6)-(dimethylallyl)adenosine 5'-phosphate + diphosphate
- dimethylallylcistransferase. isopentenyl diphosphate + dimethylallyl diphosphate = neryl diphosphate + diphosphate
- geranylgeranyl diphosphate synthase. isopentenyl diphosphate + (2E,6E)-farnesyl diphosphate = (2E,6E,10E)-geranylgeranyl diphosphate + diphosphate
- heptaprenyl diphosphate synthase. 4 isopentenyl diphosphate + (2E,6E)-farnesyl diphosphate = all-trans-heptaprenyl diphosphate + 4 diphosphate
- ditrans,polycis-undecaprenyl-diphosphate synthase [(2E,6E)-farnesyl-diphosphate specific]. 8 isopentenyl diphosphate + (2E,6E)-farnesyl diphosphate = di-trans,octa-cis-undecaprenyl diphosphate + 8 diphosphate
- 15-cis-phytoene synthase. 2 (2E,6E,10E)-geranylgeranyl diphosphate = 15-cis-phytoene + 2 diphosphate
- Transferred entry: 2.5.1.82 (hexaprenyl diphosphate synthase [geranylgeranyl-diphosphate specific]) and 2.5.1.83 (hexaprenyl-diphosphate synthase [(2E,6E)-farnesyl-diphosphate specific])
- 4-dimethylallyltryptophan synthase. dimethylallyl diphosphate + L-tryptophan = 4-(3-methylbut-2-enyl)-L-tryptophan + diphosphate
- aspulvinone dimethylallyltransferase. aspulvinone E + 2 dimethylallyl diphosphate = aspulvinone H + 2 diphosphate
- trihydroxypterocarpan dimethylallyltransferase. (1) (6aS,11aS)-3,6a,9-trihydroxypterocarpan + dimethylallyl diphosphate = (6aS,11aS)-2-dimethylallyl-3,6a,9-trihydroxypterocarpan + diphosphate. (2) (6aS,11aS)-3,6a,9-trihydroxypterocarpan + dimethylallyl diphosphate = (6aS,11aS)-4-dimethylallyl-3,6a,9-trihydroxypterocarpan + diphosphate
- Transferred entry: 4.4.1.20 (leukotriene-C4 synthase)
- isonocardicin synthase. nocardicin G + S-adenosyl-L-methionine = isonocardicin C + S-methyl-5'-thioadenosine + H(+)
- 4-hydroxybenzoate polyprenyltransferase. an all-trans-polyprenyl diphosphate + 4-hydroxybenzoate = a 4-hydroxy-3-(all-trans-polyprenyl)benzoate + diphosphate
- Transferred entry: 4.2.3.9 (aristolochene synthase)
- phosphoglycerol geranylgeranyltransferase. sn-glycerol 1-phosphate + (2E,6E,10E)-geranylgeranyl diphosphate = sn-3-O-(geranylgeranyl)glycerol 1-phosphate + diphosphate
- geranylgeranylglycerol-phosphate geranylgeranyltransferase. sn-3-O-(geranylgeranyl)glycerol 1-phosphate + (2E,6E,10E)-geranylgeranyl diphosphate = 2,3-bis-O-(geranylgeranyl)-sn-glycerol 1-phosphate + diphosphate
- nicotianamine synthase. 3 S-adenosyl-L-methionine = nicotianamine + 3 S-methyl-5'-thioadenosine + 3 H(+)
- homospermidine synthase. (1) 2 putrescine = sym-homospermidine + NH4(+). (2) putrescine + spermidine = sym-homospermidine + propane-1,3-diamine
- homospermidine synthase (spermidine-specific). putrescine + spermidine = sym-homospermidine + propane-1,3-diamine
- deoxyhypusine synthase. [eIF5A protein]-L-lysine + spermidine = [eIF5A protein]-deoxyhypusine + propane-1,3-diamine
- cysteine synthase. O-acetyl-L-serine + hydrogen sulfide = L-cysteine + acetate
- cystathionine gamma-synthase. O-succinyl-L-homoserine + L-cysteine = L,L-cystathionine + succinate + H(+)
- O-acetylhomoserine aminocarboxypropyltransferase. O-acetyl-L-homoserine + methanethiol = L-methionine + acetate + H(+)
- zeatin 9-aminocarboxyethyltransferase. zeatin + O-acetyl-L-serine = L-lupinate + acetate + H(+)
- beta-pyrazolylalanine synthase. pyrazole + O-acetyl-L-serine = 3-(pyrazol-1-yl)-L-alanine + acetate + H(+)
- L-mimosine synthase. 3,4-dihydroxypyridine + O-acetyl-L-serine = 3-(3,4-dihydroxypyridin-1-yl)-L-alanine + acetate + H(+)
- uracilylalanine synthase. O-acetyl-L-serine + uracil = 3-(uracil-1-yl)-L-alanine + acetate + H(+)
- 3-deoxy-7-phosphoheptulonate synthase. D-erythrose 4-phosphate + phosphoenolpyruvate + H2O = 7-phospho-2-dehydro-3-deoxy-D-arabino-heptonate + phosphate
- 3-deoxy-8-phosphooctulonate synthase. D-arabinose 5-phosphate + phosphoenolpyruvate + H2O = 3-deoxy-alpha-D-manno-2-octulosonate-8-phosphate + phosphate
- N-acetylneuraminate synthase. N-acetyl-D-mannosamine + phosphoenolpyruvate + H2O = N-acetylneuraminate + phosphate
- N-acylneuraminate-9-phosphate synthase. an N-acyl-D-mannosamine 6-phosphate + phosphoenolpyruvate + H2O = an N-acylneuraminate 9-phosphate + phosphate
- protein farnesyltransferase. L-cysteinyl-[protein] + (2E,6E)-farnesyl diphosphate = S-(2E,6E)-farnesyl-L-cysteinyl-[protein] + diphosphate
- protein geranylgeranyltransferase type I. geranylgeranyl diphosphate + L-cysteinyl-[protein] = S-geranylgeranyl-L-cysteinyl-[protein] + diphosphate
- protein geranylgeranyltransferase type II. geranylgeranyl diphosphate + L-cysteinyl-[protein] = S-geranylgeranyl-L-cysteinyl-[protein] + diphosphate
- hydroxymethylbilane synthase. 4 porphobilinogen + H2O = hydroxymethylbilane + 4 NH4(+)
- chlorophyll synthase. phytyl diphosphate + chlorophyllide a + H(+) = chlorophyll a + diphosphate
- adenosyl-fluoride synthase. fluoride + S-adenosyl-L-methionine = 5'-deoxy-5'-fluoroadenosine + L-methionine
- Transferred entry: 2.2.1.9 (2-succinyl-5-enolpyruvyl-6-hydroxy-3-cyclohexene-1-carboxylic-acid synthase) and 4.2.99.20 (2-succinyl-6-hydroxy-2,4-cyclohexadiene-1-carboxylate synthase)
- O-phosphoserine sulfhydrylase. O-phospho-L-serine + hydrogen sulfide + H(+) = L-cysteine + phosphate
- N(2)-(2-carboxyethyl)arginine synthase. D-glyceraldehyde 3-phosphate + L-arginine = N(2)-(2-carboxyethyl)-L-arginine + phosphate + H(+)
- chrysanthemyl diphosphate synthase. 2 dimethylallyl diphosphate = (R,R)-chrysanthemyl diphosphate + diphosphate
- (2Z,6E)-farnesyl diphosphate synthase. isopentenyl diphosphate + (2E)-geranyl diphosphate = (2Z,6E)-farnesyl diphosphate + diphosphate
- lavandulyl diphosphate synthase. 2 dimethylallyl diphosphate = (R)-lavandulyl diphosphate + diphosphate
- naringenin 8-dimethylallyltransferase. (2S)-naringenin + dimethylallyl diphosphate = sophoraflavanone B + diphosphate
- leachianone-G 2''-dimethylallyltransferase. leachianone G + dimethylallyl diphosphate = sophoraflavanone G + diphosphate
- quinolinate synthase. iminosuccinate + dihydroxyacetone phosphate = quinolinate + phosphate + 2 H2O + H(+)
- O-phospho-L-seryl-tRNA:Cys-tRNA synthase. O-phospho-L-seryl-tRNA(Cys) + hydrogen sulfide + H(+) = L-cysteinyl-tRNA(Cys) + phosphate
- 1,4-dihydroxy-2-naphthoate polyprenyltransferase. an all-trans-polyprenyl diphosphate + 1,4-dihydroxy-2-naphthoate + H(+) = a 2-demethylmenaquinol + CO2 + diphosphate
- tRNA dimethylallyltransferase. adenosine(37) in tRNA + dimethylallyl diphosphate = N(6)-dimethylallyladenosine(37) in tRNA + diphosphate
- cysteate synthase. O-phospho-L-serine + sulfite + H(+) = L-cysteate + phosphate
- Transferred entry: 2.5.1.147 (5-amino-6-(D-ribitylamino)uracil--L-tyrosine 4-hydroxyphenyl transferase) and 4.3.1.32 (7,8-didemethyl-8-hydroxy-5-deazariboflavin synthase)
- 6,7-dimethyl-8-ribityllumazine synthase. (2S)-2-hydroxy-3-oxobutyl phosphate + 5-amino-6-(D-ribitylamino)uracil = 6,7-dimethyl-8-(1-D-ribityl)lumazine + phosphate + 2 H2O + H(+)
- thermospermine synthase. S-adenosyl 3-(methylsulfanyl)propylamine + spermidine = thermospermine + S-methyl-5'-thioadenosine + H(+)
- 7-dimethylallyltryptophan synthase. dimethylallyl diphosphate + L-tryptophan = 7-(3-methylbut-2-enyl)-L-tryptophan + diphosphate
- geranylfarnesyl diphosphate synthase. isopentenyl diphosphate + (2E,6E,10E)-geranylgeranyl diphosphate = (2E,6E,10E,14E)-geranylfarnesyl diphosphate + diphosphate
- hexaprenyl diphosphate synthase [geranylgeranyl-diphosphate specific]. 2 isopentenyl diphosphate + (2E,6E,10E)-geranylgeranyl diphosphate = all-trans-hexaprenyl diphosphate + 2 diphosphate
- hexaprenyl-diphosphate synthase [(2E,6E)-farnesyl-diphosphate specific]. 3 isopentenyl diphosphate + (2E,6E)-farnesyl diphosphate = all-trans-hexaprenyl diphosphate + 3 diphosphate
- all-trans-nonaprenyl-diphosphate synthase [geranyl-diphosphate specific]. 7 isopentenyl diphosphate + (2E)-geranyl diphosphate = all-trans-nonaprenyl diphosphate + 7 diphosphate
- all-trans-nonaprenyl-diphosphate synthase [geranylgeranyl-diphosphate specific]. 5 isopentenyl diphosphate + (2E,6E,10E)-geranylgeranyl diphosphate = all-trans-nonaprenyl diphosphate + 5 diphosphate
- trans,polycis-decaprenyl diphosphate synthase. (2Z,6E)-farnesyl diphosphate + 7 isopentenyl diphosphate = (2Z,6Z,10Z,14Z,18Z,22Z,26Z,30Z,34E)-decaprenyl diphosphate + 7 diphosphate
- ditrans,polycis-polyprenyl diphosphate synthase [(2E,6E)-farnesyl diphosphate specific]. n isopentenyl diphosphate + (2E,6E)-farnesyl diphosphate = a di-trans,poly-cis-polyprenyl diphosphate + n diphosphate
- trans,polycis-polyprenyl diphosphate synthase [(2Z,6E)-farnesyl diphosphate specific]. (1) (2Z,6E)-farnesyl diphosphate + 9 isopentenyl diphosphate = di-trans,nona-cis-dodecaprenyl diphosphate + 9 diphosphate. (2) (2Z,6E)-farnesyl diphosphate + 10 isopentenyl diphosphate = di-trans,deca-cis-tridecaprenyl diphosphate + 10 diphosphate. (3) (2Z,6E)-farnesyl diphosphate + 11 isopentenyl diphosphate = di-trans,undeca-cis-tetradecaprenyl diphosphate + 11 diphosphate
- tritrans,polycis-undecaprenyl-diphosphate synthase [geranylgeranyl-diphosphate specific]. geranylgeranyl diphosphate + 7 isopentenyl diphosphate = tri-trans,hepta-cis-undecaprenyl diphosphate + 7 diphosphate
- all-trans-octaprenyl-diphosphate synthase. 5 isopentenyl diphosphate + (2E,6E)-farnesyl diphosphate = all-trans-octaprenyl diphosphate + 5 diphosphate
- all-trans-decaprenyl-diphosphate synthase. 7 isopentenyl diphosphate + (2E,6E)-farnesyl diphosphate = all-trans-decaprenyl diphosphate + 7 diphosphate
- (2Z,6Z)-farnesyl diphosphate synthase. 2 isopentenyl diphosphate + dimethylallyl diphosphate = (2Z,6Z)-farnesyl diphosphate + 2 diphosphate
- 4-hydroxybenzoate geranyltransferase. 4-hydroxybenzoate + (2E)-geranyl diphosphate = 3-geranyl-4-hydroxybenzoate + diphosphate
- adenosyl-chloride synthase. chloride + S-adenosyl-L-methionine = 5'-chloro-5'-deoxyadenosine + L-methionine
- xanthan pyruvate transferase. beta-D-Man-(1->4)-beta-D-GlcA-(1->2)-alpha-D-Man-(1->3)-beta-D-Glc-(1->4)-alpha-D-Glc-di-trans,octa-cis-undecaprenyl diphosphate + phosphoenolpyruvate = 4,6-Me(COOH)C-beta-D-Man-(1->4)-beta-D-GlcA-(1->2)-alpha-D-Man-(1->3)-beta-D-Glc-(1->4)-alpha-D-Glc-di-trans,octa-cis-undecaprenyl diphosphate + phosphate
- 4,4'-diapophytoene synthase. 2 (2E,6E)-farnesyl diphosphate = 15-cis-4,4'-diapophytoene + 2 diphosphate
- pseudaminic acid synthase. 2,4-diacetamido-2,4,6-trideoxy-beta-L-altrose + phosphoenolpyruvate + H2O = pseudaminate + phosphate
- Rhizobium leguminosarum exopolysaccharide glucosyl ketal-pyruvate-transferase. [4)-beta-D-GlcA-(1->4)-2-O-Ac-beta-D-GlcA-(1->4)-beta-D-Glc-(1->4)-[3-O-(CH3CH(OH)CH2C(O))-(R)-4,6-CH3(COO(-))C-beta-D-Gal-(1->3)-beta-D-Glc-(1->4)-beta-D-Glc-(1->4)-beta-D-Glc-(1->6)]-2-O-Ac-alpha-DGlc-(1->](n) + n phosphoenolpyruvate = [4)-beta-D-GlcA-(1->4)-2-O-Ac-beta-D-GlcA-(1->4)-beta-D-Glc-(1->4)-[3-O-(CH3CH(OH)CH2C(O))-(R)-4,6-CH3(COO(-))C-beta-D-Gal-(1->3)-(S)-4,6-CH3(COO(-))C-beta-D-Glc-(1->4)-beta-D-Glc-(1->4)-beta-D-Glc-(1->6)]-2-O-Ac-alpha-DGlc-(1->](n) + n phosphate
- Deleted entry
- fumigaclavine A dimethylallyltransferase. fumigaclavine A + dimethylallyl diphosphate = fumigaclavine C + diphosphate
- N,N'-diacetyllegionaminate synthase. 2,4-diacetamido-2,4,6-trideoxy-alpha-D-mannopyranose + phosphoenolpyruvate + H2O = N,N-diacetyllegionaminate + phosphate
- geranylpyrophosphate--olivetolic acid geranyltransferase. olivetolate + (2E)-geranyl diphosphate = cannabigerolate + diphosphate
- presqualene diphosphate synthase. 2 (2E,6E)-farnesyl diphosphate = presqualene diphosphate + diphosphate
- N(1)-aminopropylagmatine synthase. S-adenosyl 3-(methylsulfanyl)propylamine + agmatine = N(1)-(3-aminopropyl)agmatine + S-methyl-5'-thioadenosine + H(+)
- 7,8-dihydropterin-6-yl-methyl-4-(beta-D-ribofuranosyl)aminobenzene 5'-phosphate synthase. 4-(beta-D-ribofuranosyl)aminobenzene 5'-phosphate + (7,8-dihydropterin-6-yl)methyl diphosphate = N-[(7,8-dihydropterin-6-yl)methyl]-4-(beta-D-ribofuranosyl)aniline 5'-phosphate + diphosphate
- tryprostatin B synthase. brevianamide F + dimethylallyl diphosphate = tryprostatin B + diphosphate
- verruculogen prenyltransferase. verruculogen + dimethylallyl diphosphate = fumitremorgin A + diphosphate
- 2-(3-amino-3-carboxypropyl)histidine synthase. L-histidyl-[translation elongation factor 2] + S-adenosyl-L-methionine = 2-[(3S)-amino-3-carboxypropyl]-L-histidyl-[translation elongation factor 2] + S-methyl-5'-thioadenosine + H(+)
- brevianamide F prenyltransferase (deoxybrevianamide E-forming). brevianamide F + dimethylallyl diphosphate = deoxybrevianamide E + diphosphate
- 12alpha,13alpha-dihydroxyfumitremorgin C prenyltransferase. 12alpha,13alpha-dihydroxyfumitremorgin C + dimethylallyl diphosphate = fumitremorgin B + diphosphate
- 4-hydroxyphenylpyruvate 3-dimethylallyltransferase. 3-(4-hydroxyphenyl)pyruvate + dimethylallyl diphosphate = 3-dimethylallyl-4-hydroxyphenylpyruvate + diphosphate
- adenylate dimethylallyltransferase (ADP/ATP-dependent). (1) dimethylallyl diphosphate + ADP = N(6)-(dimethylallyl)adenosine 5'-diphosphate + diphosphate. (2) dimethylallyl diphosphate + ATP = N(6)-(dimethylallyl)adenosine 5'-triphosphate + diphosphate
- [CysO sulfur-carrier protein]-thiocarboxylate-dependent cysteine synthase. [CysO sulfur-carrier protein]-C-terminal-Gly-aminoethanethioate + O-phospho-L-serine + H(+) = [CysO sulfur-carrier protein]-Gly-NH-CH2-C(O)-S-L-Cys + phosphate
- tRNA(Phe) (4-demethylwyosine(37)-C(7)) aminocarboxypropyltransferase. 4-demethylwyosine(37) in tRNA(Phe) + S-adenosyl-L-methionine = 4-demethyl-7-[(3S)-3-amino-3-carboxypropyl]wyosine(37) in tRNA(Phe) + S-methyl-5'-thioadenosine + H(+)
- homogentisate phytyltransferase. phytyl diphosphate + homogentisate + H(+) = 2-methyl-6-phytyl-1,4-benzene-1,4-diol + CO2 + diphosphate
- homogentisate geranylgeranyltransferase. homogentisate + (2E,6E,10E)-geranylgeranyl diphosphate + H(+) = 6-geranylgeranyl-2-methylbenzene-1,4-diol + CO2 + diphosphate
- homogentisate solanesyltransferase. all-trans-nonaprenyl diphosphate + homogentisate + H(+) = 2-methyl-6-(all-trans-nonaprenyl)benzene-1,4-diol + CO2 + diphosphate
- beta-(isoxazolin-5-on-2-yl)-L-alanine synthase. isoxazolin-5-one + O-acetyl-L-serine = 3-(5-oxoisoxazolin-2-yl)-L-alanine + acetate + H(+)
- beta-(isoxazolin-5-on-4-yl)-L-alanine synthase. isoxazolin-5-one + O-acetyl-L-serine = 3-(5-oxoisoxazolin-4-yl)-L-alanine + acetate + H(+)
- aminodeoxyfutalosine synthase. 3-[(1-carboxyvinyl)-oxy]benzoate + S-adenosyl-L-methionine + H2O = 6-amino-6-deoxyfutalosine + hydrogencarbonate + L-methionine + H(+)
- 5,10-dihydrophenazine-1-carboxylate 9-dimethylallyltransferase. 5,10-dihydrophenazine 1-carboxylate + dimethylallyl diphosphate = 5,10-dihydro-9-dimethylallylphenazine 1-carboxylate + diphosphate
- 4-O-dimethylallyl-L-tyrosine synthase. L-tyrosine + dimethylallyl diphosphate = 4-O-dimethylallyl-L-tyrosine + diphosphate
- flaviolin linalyltransferase. flaviolin + (2E)-geranyl diphosphate = 3-linalylflaviolin + diphosphate
- 6-linalyl-2-O,3-dimethylflaviolin synthase. 2-O,3-dimethylflaviolin + (2E)-geranyl diphosphate = 6-linalyl-2-O,3-dimethylflaviolin + diphosphate
- 7-geranyloxy-5-hydroxy-2-methoxy-3-methylnaphthalene-1,4-dione synthase. 2-O,3-dimethylflaviolin + (2E)-geranyl diphosphate + H(+) = 7-O-geranyl-2-O,3-dimethylflaviolin + diphosphate
- norspermine synthase. norspermidine + S-adenosyl 3-(methylsulfanyl)propylamine = norspermine + S-methyl-5'-thioadenosine + H(+)
- caldopentamine synthase. norspermine + S-adenosyl 3-(methylsulfanyl)propylamine = caldopentamine + S-methyl-5'-thioadenosine + 2 H(+)
- N(4)-bis(aminopropyl)spermidine synthase. 2 S-adenosyl 3-(methylsulfanyl)propylamine + spermidine = N(4)-bis(aminopropyl)spermidine + 2 S-methyl-5'-thioadenosine + 2 H(+)
- flavin prenyltransferase. dimethylallyl phosphate + FMNH2 = prenylated FMNH2 + phosphate
- 2-carboxy-1,4-naphthoquinone phytyltransferase. 2-carboxy-1,4-naphthoquinone + phytyl diphosphate + H(+) = demethylphylloquinone + CO2 + diphosphate
- (4-{4-[2-(gamma-L-glutamylamino)ethyl]phenoxymethyl}furan-2-yl)methanamine synthase. gamma-L-glutamyltyramine + [5-(aminomethyl)furan-3-yl]methyl diphosphate = (4-{4-[2-(gamma-L-glutamylamino)ethyl]phenoxymethyl}furan-2-yl)methanamine + diphosphate
- 3-deoxy-D-glycero-D-galacto-nononate 9-phosphate synthase. aldehydo-D-mannose 6-phosphate + phosphoenolpyruvate + H2O = 3-deoxy-D-glycero-beta-D-galacto-non-2-ulopyranosonate 9-phosphate + phosphate
- bacteriochlorophyll a synthase. bacteriochlorophyllide a + (2E,6E,10E)-geranylgeranyl diphosphate + H(+) = geranylgeranyl-bacteriochlorophyllide a + diphosphate
- cystathionine beta-synthase (O-acetyl-L-serine). O-acetyl-L-serine + L-homocysteine = L,L-cystathionine + acetate + H(+)
- validamine 7-phosphate valienyltransferase. validamine 7-phosphate + GDP-valienol = validoxylamine A 7'-phosphate + GDP + H(+)
- 2-acylphloroglucinol 4-prenyltransferase. a 2-acylphloroglucinol + dimethylallyl diphosphate = a 2-acyl-4-prenylphloroglucinol + diphosphate
- 2-acyl-4-prenylphloroglucinol 6-prenyltransferase. (1) a 2-acyl-4-prenylphloroglucinol + dimethylallyl diphosphate = a 2-acyl-4,6-diprenylphloroglucinol + diphosphate. (2) a 2-acyl-4,6-diprenylphloroglucinol + dimethylallyl diphosphate = a 2-acyl-4,6,6-triprenylphloroglucinol + diphosphate
- coumarin 8-geranyltransferase. (1) umbelliferone + (2E)-geranyl diphosphate = 8-geranylumbelliferone + diphosphate. (2) esculetin + (2E)-geranyl diphosphate = 8-geranylesculetin + diphosphate
- umbelliferone 6-dimethylallyltransferase. umbelliferone + dimethylallyl diphosphate = demethylsuberosin + diphosphate
- N-(2-amino-2-carboxyethyl)-L-glutamate synthase. O-phospho-L-serine + L-glutamate = N-[(2S)-2-amino-2-carboxyethyl]-L-glutamate + phosphate + H(+)
- heme o synthase. heme b + (2E,6E)-farnesyl diphosphate + H2O = Fe(II)-heme o + diphosphate
- nerylneryl diphosphate synthase. 3 isopentenyl diphosphate + dimethylallyl diphosphate = nerylneryl diphosphate + 3 diphosphate
- pyridinium-3,5-biscarboxylic acid mononucleotide synthase. deamido-NAD(+) + hydrogencarbonate = pyridinium-3,5-dicarboxylate mononucleotide + AMP + 2 H(+)
- S-sulfo-L-cysteine synthase (O-acetyl-L-serine-dependent). O-acetyl-L-serine + thiosulfate = S-sulfo-L-cysteine + acetate + H(+)
- phosphatidylglycerol--prolipoprotein diacylglyceryl transferase. L-cysteinyl-[prolipoprotein] + a 1,2-diacyl-sn-glycero-3-phospho-(1'-sn-glycerol) = an S-1,2-diacyl-sn-glyceryl-L-cysteinyl-[prolipoprotein] + sn-glycerol 1-phosphate + H(+)
- 3-geranyl-3-[(Z)-2-isocyanoethenyl]indole synthase. 3-[(Z)-2-isocyanoethenyl]-1H-indole + (2E)-geranyl diphosphate = 3-geranyl-3-[(Z)-2-isocyanoethenyl]-1H-indole + diphosphate
- 5-amino-6-(D-ribitylamino)uracil--L-tyrosine 4-hydroxyphenyl transferase. 5-amino-6-(D-ribitylamino)uracil + L-tyrosine + S-adenosyl-L-methionine = 5-amino-5-(4-hydroxybenzyl)-6-(D-ribitylimino)-5,6-dihydrouracil + 2-iminoacetate + 5'-deoxyadenosine + L-methionine + H(+)
- lycopaoctaene synthase. 2 (2E,6E,10E)-geranylgeranyl diphosphate + NADPH + H(+) = all-trans-lycopaoctaene + 2 diphosphate + NADP(+)
- lycopene elongase/hydratase (flavuxanthin-forming). (1) all-trans-lycopene + dimethylallyl diphosphate + A + H2O = nonaflavuxanthin + AH2 + diphosphate. (2) nonaflavuxanthin + dimethylallyl diphosphate + A + H2O = flavuxanthin + AH2 + diphosphate
- lycopene elongase/hydratase (dihydrobisanhydrobacterioruberin-forming). (1) all-trans-lycopene + dimethylallyl diphosphate + H2O = dihydroisopentenyldehydrorhodopin + diphosphate. (2) isopentenyldehydrorhodopin + dimethylallyl diphosphate + H2O = dihydrobisanhydrobacterioruberin + diphosphate
- alkylcobalamin dealkylase. (1) apo-[alkylcobalamin reductase] + methylcob(III)alamin + glutathione = S-methyl glutathione + cob(I)alamin-[alkylcobalamin reductase] + H(+). (2) apo-[alkylcobalamin reductase] + adenosylcob(III)alamin + glutathione = S-adenosylglutathione + cob(I)alamin-[alkylcobalamin reductase] + H(+)
- D-histidine 2-aminobutanoyltransferase. D-histidine + S-adenosyl-L-methionine = (2S)-2-amino-4-{[(1R)-1-carboxy-2-(1H-imidazol-4-yl)ethyl]amino}butanoate + S-methyl-5'-thioadenosine + H(+)
- adenosine tuberculosinyltransferase. tuberculosinyl diphosphate + adenosine + H(+) = 1-tuberculosinyladenosine + diphosphate
- corrinoid adenosyltransferase EutT. 2 cob(II)alamin + reduced [electron-transfer flavoprotein] + 2 ATP + 2 H2O = 2 adenosylcob(III)alamin + oxidized [electron-transfer flavoprotein] + 2 phosphate + 2 diphosphate + 3 H(+)
- phosphoglycerol geranylfarnesyltransferase. sn-glycerol 1-phosphate + (2E,6E,10E,14E)-geranylfarnesyl diphosphate = sn-3-(O-farnesylgeranyl)glycerol 1-phosphate + diphosphate
- geranylfarnesylglycerol-phosphate geranylfarnesyltransferase. sn-3-(O-farnesylgeranyl)glycerol 1-phosphate + (2E,6E,10E,14E)-geranylfarnesyl diphosphate = 2,3-bis-O-(geranylfarnesyl)-sn-glycerol 1-phosphate + diphosphate
- rRNA small subunit aminocarboxypropyltransferase. an N(1)-methylpseudouridine in rRNA + S-adenosyl-L-methionine = N(1)-methyl-N(3)-[(3S)-3-amino-3-carboxypropyl]pseudouridine in rRNA + S-methyl-5'-thioadenosine + H(+)
- hexaprenyl diphosphate synthase (prenyl-diphosphate specific). 5 isopentenyl diphosphate + dimethylallyl diphosphate = all-trans-hexaprenyl diphosphate + 5 diphosphate
- hapalindole G dimethylallyltransferase. (1) hapalindole G + dimethylallyl diphosphate = ambiguine A + diphosphate. (2) hapalindole U + dimethylallyl diphosphate + H(+) = ambiguine H + diphosphate
- plant cystathionine gamma-synthase. O-phospho-L-homoserine + L-cysteine = L,L-cystathionine + phosphate
- S-adenosyl-L-methionine:NAD(+) aminocarboxypropyltransferase. S-adenosyl-L-methionine + NAD(+) = (4aR,7S)-2-(adenosyl(5')diphospho(5)ribosyl)-7-amino-4-carbamoyl-4a,5,6,7-tetrahydro-2H-cyclopenta[c]pyridine-7-carboxylate + S-methyl-5'-thioadenosine + 2 H(+)
- Transferred entry: 2.2.1.9 (2-succinyl-5-enolpyruvyl-6-hydroxy-3-cyclohexene-1-carboxylic-acid synthase)
- Transferred entry: 2.5.1.81 (geranylfarnesyl diphosphate synthase)
- Transferred entry: 2.5.1.73 (O-phospho-L-seryl-tRNA:Cys-tRNA synthase)
- Transferred entry: 2.5.1.112 (adenylate dimethylallyltransferase (ADP/ATP-dependent))
- Transferred entry: 2.5.1.113 ([CysO sulfur-carrier protein]-thiocarboxylate-dependent cysteine synthase)
- Transferred entry: 2.5.1.105 (7,8-dihydropterin-6-yl-methyl-4-(beta-D-ribofuranosyl)aminobenzene 5'-phosphate synthase)
- Transferred entry: 2.5.1.108 (2-(3-amino-3-carboxypropyl)histidine synthase)
- Transferred entry: 2.5.1.115 (homogentisate phytyltransferase)
- heptaprenylglyceryl phosphate synthase. sn-glycerol 1-phosphate + all-trans-heptaprenyl diphosphate = 3-heptaprenyl-sn-glycero-1-phosphate + diphosphate

These make up enzyme class EC 2.5.1.-: Transferases > Transferring alkyl or aryl groups, other than methyl groups > Transferring alkyl or aryl groups, other than methyl groups.
